gondoate biosynthesis (anaerobic) (MetaCyc pathway; reactions matched in BKMS-react)

- beta-ketoacyl-[acyl-carrier-protein] synthase II (EC 2.3.1.179) [Escherichia coli K-12 fabF; Bacillus subtilis subsp. subtilis str. 168 fabF]; beta-ketoacyl-[acyl-carrier-protein] synthase I (EC 2.3.1.41) [Homo sapiens FASN, OXSM; Mus musculus Fasn, Oxsm; Saccharomyces cerevisiae S288C CEM1, FAS2; Escherichia coli K-12 fabB; Arabidopsis thaliana KAS1, KAS2, KAS]: oleoyl-[acp] + malonyl-[acp] + H+ = (11Z)-3-oxo-icos-11-enoyl-[acp] + soluble [acyl-carrier protein] + CO2
   note: natural substrates, generic, protein
   ids: MetaCyc RXN-16629
- 3-oxoacyl-[acyl-carrier-protein] reductase (EC 1.1.1.100) [Homo sapiens CBR4, FASN; Mus musculus Cbr4, Fasn; Saccharomyces cerevisiae S288C OAR1, FAS2; Escherichia coli K-12 fabG; Arabidopsis thaliana At1g24360; Bacillus subtilis subsp. subtilis str. 168 fabG]: (3R,11Z)-3-hydroxy-icos-11-enoyl-[acp] + NADP+ = (11Z)-3-oxo-icos-11-enoyl-[acp] + NADPH + H+
   note: natural substrates
   ids: MetaCyc RXN-16630
- 3-hydroxyacyl-[acyl-carrier-protein] dehydratase (EC 4.2.1.59) [Homo sapiens FASN, HTD2; Mus musculus Fasn; Saccharomyces cerevisiae S288C FAS1; Escherichia coli K-12 fabA, fabZ; Arabidopsis thaliana MTHD; Bacillus subtilis subsp. subtilis str. 168 fabZ]: (3R,11Z)-3-hydroxy-icos-11-enoyl-[acp] = (2E,11Z)-icosa-2,11-dienoyl-[acp] + H2O
   note: natural substrates
   ids: MetaCyc RXN-16631
- enoyl-[acyl-carrier-protein] reductase (NADH) (EC 1.3.1.9) [Saccharomyces cerevisiae S288C FAS1; Escherichia coli K-12 fabI; Arabidopsis thaliana MOD1; Bacillus subtilis subsp. subtilis str. 168 fabI]: gondoyl-[acp] + NAD+ = (2E,11Z)-icosa-2,11-dienoyl-[acp] + NADH + H+
   note: natural substrates
   ids: MetaCyc RXN-16632
Gene names in square brackets are Swiss-Prot proteins with that EC number.